Reaction: H+ + NADPH + D-Glucosone <-> NADP+ + D-Mannose (SABIO-RK)
Rhea Reaction: 26156 26157 26159 26158

Ensifer adhaerens: 1,5-anhydro-D-fructose reductase (1,5-anhydro-D-mannitol-forming) (EC 1.1.1.292), afr (Q2I8V6). Source: Catabolism of 1,5-anhydro-D-fructose in Sinorhizobium morelense S-30.7.5: discovery, characterization, and overexpression of a new 1,5-anhydro-D-fructose reductase and its application in sugar analysis and rare sugar synthesis (PMID 16461673).
  - NADPH + H+ + D-Glucosone => D-Mannose + NADP+; rate law Michaelis-Menten; recombinant; pH 6.5, 30 °C; kcat 63.2 s^-1, concentration(NADPH) 0.00028 M, concentration(D-Glucosone) 0.03 to 0.1 M, kcat/Km(D-Glucosone) 5700 M^-1 s^-1, concentration(unknown compound) 1.667e-07 to 1.667e-06 katal l^-1, Km(D-Glucosone) 0.011 ± 0.0001 M